STAT3 Signaling Pathway in Health and Disease
STAT3 Signaling Pathway in Health and Disease. Md Abdus Samad, et al. MedComm (2020). 2025 Apr;6(4). PMC11955304, F3

The canonical STAT3 signaling pathway is activated by multiple receptors, including interleukin‐6 (IL‐6) receptors, IL‐6 family cytokine receptors (such as IL‐11 and IL‐23 receptors), growth factor receptors, G protein‐coupled receptors (GPCRs), and Toll‐like receptors (TLRs). These receptors are stimulated by various ligands, including lipopolysaccharide (LPS), cytokines, sphingosine‐1‐phosphate, angiotensin, and hormones. Most of these receptors lack intrinsic kinase activity. Upon ligand binding, conformational changes occur, leading to the activation of Janus kinases (JAKs), which serve as docking sites for STAT3 via the SH2 domain. Additionally, oncoproteins with tyrosine kinase activity, such as SRC and BCR‐ABL, constitutively activate STAT3. Phosphorylated STAT3 molecules form dimers when the phosphorylated tyrosine residue at position 705 on one STAT3 molecule interacts with the SH2 domain of another STAT3 molecule. These dimers translocate into the nucleus, where they bind to DNA response elements within the promoter regions of target genes. These genes regulate various biological processes, including angiogenesis, cancer metastasis, immune suppression within the tumor microenvironment, metabolic alterations, exosome‐mediated signaling, cancer stem cell properties, and drug resistance. The noncanonical STAT3 signaling pathway exists in three distinct forms: Tyr705–phosphorylated STAT3 (alone or in combination with p‐STAT3 Ser727, mtSTAT3, and unphosphorylated STAT3). These variants modulate nuclear factor kappa B (NF‐κB), mitochondrial respiration, and other gene functions, some of which remain to be fully elucidated. Created with Biorender.com. EGF, epidermal growth factor; VEGF, vascular endothelial growth factor; CSF1, colony‐stimulating factor 1; mtSTAT3, mitochondrial signal transducer and activator of transcription 3; NF‐κB, nuclear factor kappa B

Automatic matches of the figure's words to Homo sapiens gene names (unchecked): STAT3, IL6, IL11, SOCS3, SRC, PIAS3
